Transport systems of one family in the Transporter Classification Database (Ribosomally synthesized protein/peptide toxins/agonists that target channels and carriers).

Viral protein inhibitor of the TAP ABC transporter (TC# 3.A.1.209.1) of 98 aas and 2 TMSs (Verweij et al. 2008).
  Example: Glycoprotein N of Suid herpesvirus 1 (SuHV-1) (Pseudorabies virus)
  Protein: gN (Q87088) - Envelope glycoprotein N - Suid herpesvirus 1 (SuHV-1) (Pseudorabies virus) - 2 TMS - Virion membrane / Single-pass type I membrane protein

GN polyprotein protein product, UL49.5, of 96 aas and 2 TMSs, N- and C-terminal. It is an inhibitor of the transporter associated with antigen processing (TAP) system (TC# 3.A.1.209.1), and it's 3-D structure has been determined (Karska et al. 2019). UL49.5 contains an extracellular region (residues 1-35) and a transmembrane-intracellular segment (residues 36-75), with a flexible membrane-proximal helical structure in the extracellular part, two short alpha-helices in the transmembrane region, and an unordered structure for the cytoplasmic part. Karska et al. 2019 propose three different orientations of UL49.5 when in complex with TAP. Bovine herpesvirus type 1 (BoHV-1) is a pathogen of cattle responsible for infectious bovine rhinotracheitis. The BoHV-1 UL49.5 binds to the transporter associated with antigen processing (TAP) and downregulates cell surface expression of the antigenic peptide complexes with the major histocompatibility complex class I (MHC-I). KLHDC3 is a kelch domain-containing protein 3 and a substrate receptor of a cullin2-RING (CRL2) E3 ubiquitin ligase. CRL2KLHDC3 is responsible for UL49.5-triggered TAP degradation via a C-degron pathway, but the presence of the degron sequence does not lead to the degradation of UL49.5 itself. The network of polar interactions may be responsible for recognition and binding of the degron in KLHDC3. The interaction network within the binding pocket appears to be similar between two CRL2 substrate receptors: KLHDC3 and KLHDC2 (Ślusarz and Lipińska 2024).
  Example: GN of Bovine herpes virus
  Protein: Q89806 - UL49.5 - Bovine herpesvirus 1 - 1 TMS
  Structures: 6QAN, 6QBJ

GN1 of 95 aas and 2 TM
  Example: GN1 of Feline herpesvirus 1 (FeHV-1) (Feline viral rhinotracheitis virus)
  Protein: D1FXT2 - Envelope glycoprotein N - Feline herpesvirus 1 (FeHV-1) - 2 TMS

GN1 or UL49.5 of 87 aas and 2 TMSs. May be N-terminally truncated.
  Example: GN1 of Human herpesvirus 3 (HHV-3) (Varicella-zoster virus)
  Protein: U5NPM6 - ORF9a - Human herpesvirus 3 (HHV-3) - 1 TMS

UL49.5 of 95 aas and 2 TMSs
  Example: UL49.5 of Gallid herpesvirus 3
  Protein: Q782p4 - Gallid alphaherpesvirus 3

Human herpes virus GN1 of 91 aas and 2 TMSs, N- and C-terminal. The proline hinge sequence with its highly rigid conformation serves as an anchor into the membrane. This anchor is responsible for the structural and dynamical behavior of the whole protein, constraining the mobility of the C-terminus, increasing the mobility of the transmembrane region, and controlling accessibility of the C-terminal residues to the cytoplasmic environment (Graul et al. 2023).
  Example: GN1 of Human herpesvirus 1 (HHV-1) (Human herpes simplex virus 1)
  Protein: F8RCH9 - Envelope glycoprotein N - Human herpesvirus 1 (HHV-1) - 2 TMS

UL49.5 of 97 aas and 2 TMSs
  Example: UL49.5 of Leporid herpesvirus 4
  Protein: J9QWM7 - Glycoprotein N - Leporid herpesvirus 4 - 2 TMS

Glycoprotein N of 78 aas and 2 TMSs
  Example: GN of Cercopithecine herpesvirus 16 (CeHV-16) (Herpesvirus papio 2)
  Protein: Q2QBC6 - Envelope glycoprotein N - Cercopithecine herpesvirus 16 (CeHV-16) - 2 TMS

BLRF1 or GN of 102 aas and 2 TMSs
  Example: BLRF1 of Epstein-Barr virus (HHV-4) (Human herpesvirus 4)
  Protein: G3CKQ5 - BLRF1 - Epstein-Barr virus (strain GD1) (HHV-4) - 2 TMS

Envelope glycoprotein N, UL73, of 104 aas and 2 TMSs
  Example: UL73 of Simian cytomegalovirus
  Protein: G8XTD4 - Envelope glycoprotein N - Simian cytomegalovirus (strain Colburn) - 1 TMS

gpUL73 of 134 aas and 2 TMSs
  Example: gpUL73 of Human cytomegalovirus (HHV-5) (Human herpesvirus 5)
  Protein: Q80KL8 - Envelope glycoprotein gpUL73 - Human cytomegalovirus (HHV-5) - 1 TMS

Name of this entry: The Viral Glycoprotein N (GN; UL49.5) TAP Inhibitor (GN-I) Family (TC 8.B.25).